A compound

Properties
- Formula: C6H9N3O
- Exact mass: 139.0746
- Mol weight: 139.16

Reactions
- this compound + H2O + NAD+ <=> L-Histidine + NADH + H+ (R01163, EC 1.1.1.23)
- L-Histidinol + NAD+ <=> this compound + NADH + H+ (R03012, EC 1.1.1.23)

Pathways
- Histidine metabolism (map00340)
- Metabolic pathways (map01100)
- Biosynthesis of secondary metabolites (map01110)

Modules
- Histidine biosynthesis, PRPP => histidine (M00026)

This compound is L-Histidinal.
KEGG compound C01929

Cross-references
- PubChem: 5035
- ChEBI: 27676
- KNApSAcK: C00007495
- PDB-CCD: HSV[PDBj]
- J-GLOBAL: J36.234D
